Compound: Xylan
KEGG compound C00707

Properties
- Formula: (C5H8O4)n. (C5H7O4R)n

Pathways
- Carbohydrate digestion and absorption (map04973)

Cross-references
- CAS: 9014-63-5
- PubChem: 3974
